MNXR106663: 3-oxopropanoate:NADP+ oxidoreductase (CoA-malonylating)

Reaction: malonyl-CoA (MNXM1106093) + H(+) (MNXM1) + NADPH (MNXM738702) = 3-oxopropanoate (MNXM1368841) + NADP(+) (MNXM5) + CoA (MNXM727276)
Mass and charge balanced.
Compounds:
- malonyl-CoA (MNXM1106093; chebi:57384), C24H33N7O19P3S, charge -5, SMILES CC(C)(COP(=O)([O-])OP(=O)([O-])OC[C@H]1O[C@@H](N2C=NC3=C2N=CN=C3N)[C@H](O)[C@@H]1OP(=O)([O-])[O-])[C@@H](O)C(=O)NCCC(=O)NCCSC(=O)CC(=O)[O-]
- H(+) (MNXM1; mnx:PROTON), H, charge 1, SMILES [H+]
- NADPH (MNXM738702; chebi:57783), C21H26N7O17P3, charge -4, SMILES NC(=O)C1=CN([C@@H]2O[C@H](COP(=O)([O-])OP(=O)([O-])OC[C@H]3O[C@@H](N4C=NC5=C4N=CN=C5N)[C@H](OP(=O)([O-])[O-])[C@@H]3O)[C@@H](O)[C@H]2O)C=CC1
- 3-oxopropanoate (MNXM1368841; chebi:33190), C3H3O3, charge -1, SMILES O=CCC(=O)[O-]
- NADP(+) (MNXM5; chebi:58349), C21H25N7O17P3, charge -3, SMILES NC(=O)C1=CC=C[N+]([C@@H]2O[C@H](COP(=O)([O-])OP(=O)([O-])OC[C@H]3O[C@@H](N4C=NC5=C4N=CN=C5N)[C@H](OP(=O)([O-])[O-])[C@@H]3O)[C@@H](O)[C@H]2O)=C1
- CoA (MNXM727276; chebi:57287), C21H32N7O16P3S, charge -4, SMILES CC(C)(COP(=O)([O-])OP(=O)([O-])OC[C@H]1O[C@@H](N2C=NC3=C2N=CN=C3N)[C@H](O)[C@@H]1OP(=O)([O-])[O-])[C@@H](O)C(=O)NCCC(=O)NCCS
EC numbers: 1.2.1.-; 1.2.1.18 (malonate-semialdehyde dehydrogenase (acetylating)); 1.2.1.75 (malonyl CoA reductase (malonate semialdehyde-forming))

The same reaction in each source database:
- KEGG R00740 (3-oxopropanoate:NADP+ oxidoreductase (CoA-malonylating)): 3-Oxopropanoate + CoA + NADP+ <=> Malonyl-CoA + NADPH + H+
- MetaCyc RXN-8963: 3-oxopropanoate + coenzyme A + NADP+ <=> malonyl-CoA + NADPH + H+
- Rhea 26446: 3-oxopropanoate + NADP(+) + CoA = malonyl-CoA + NADPH + H(+)
- ModelSEED rxn00532 (3-oxopropanoate:NADP+ oxidoreductase (CoA-malonylating); 3-Oxopropanoate:NADP+ oxidoreductase (decarboxylating,; CoA-acetylating); NADP-dependent malonyl CoA reductase; R00740; malonate semialdehyde:NADP+ oxidoreductase (malonate semialdehyde-forming); malonyl CoA reductase (NADP); malonyl CoA reductase (malonate semialdehyde-forming)): NADP + CoA + 3-Oxopropanoate = NADPH + H+ + Malonyl-CoA
- VMH MMSAD5: Nicotinamide adenine dinucleotide phosphate + Coenzyme A + 3-oxopropanoate => Nicotinamide adenine dinucleotide phosphate - reduced + h + Malonyl-CoA
